5'-acetoxy-N'-nitrosonornicotine
Bos taurus, Comparative Toxicogenomics Database, MeSH C510953

Effects on cell and tissue processes:
- 5'-acetoxy-N'-nitrosonornicotine results in increased DNA modification, in Thymus Gland (PMID 26808005)
